EC 2.1.3.3: ornithine carbamoyltransferase (BRENDA) (part 5 of 5)
Reaction: Carbamoyl phosphate + L-ornithine = phosphate + L-citrulline

Protein in Neurospora crassa: studied in [Bates 1985]
Natural substrates and products in Neurospora crassa: carbamoyl phosphate + L-ornithine -> phosphate + L-citrulline (enzyme is involved in the biosynthesis of arginine in many organisms and participates in the urea cycle of mammals) [Bates 1985]
Substrates and products in Neurospora crassa: carbamoyl phosphate + L-ornithine -> phosphate + L-citrulline [Bates 1985]
Specific activity in Neurospora crassa: 251 µmol/min/mg [Bates 1985]
Subunits in Neurospora crassa: trimer (3 * 37000, SDS-PAGE) [Bates 1985]
Molecular weight in Neurospora crassa: 37000 Da (3 * 37000, SDS-PAGE) [Bates 1985]; 110000 Da (SDS-PAGE of dimethyl suberimidate cross-linked enzyme) [Bates 1985]; 115000 Da (gel filtration) [Bates 1985]
pH optimum in Neurospora crassa: 9.5 [Bates 1985]
Stability in Neurospora crassa: glycerol, 20% v/v, stabilizes during freeze-thawing [Bates 1985]
Purification in Neurospora crassa: ammonium sulfate, 70°C for 25 min, gel filtration, ion-exchange chromatography [Bates 1985]

Protein in Gallus gallus: studied in [Tsuji 1985, Tsuji 1983]
Substrates and products in Gallus gallus: carbamoyl phosphate + L-ornithine -> phosphate + L-citrulline [Tsuji 1985, Tsuji 1983]
Specific activity in Gallus gallus: 77 µmol/min/mg [Tsuji 1983]
Source tissue in Gallus gallus: kidney [Tsuji 1985, Tsuji 1983]
Subunits in Gallus gallus: trimer (3 * 36000, SDs-PAGE) [Tsuji 1983]
Molecular weight in Gallus gallus: 36000 Da (3 * 36000, SDs-PAGE) [Tsuji 1983]; 110000 Da (gel filtration) [Tsuji 1983]
pH optimum in Gallus gallus: 6.7 (in potassium phosphate buffer 5 mM ornithine, pH optimum shifts to more alkaline values with decreasing ornithine concentrations) [Tsuji 1983]; 7.5 (in triethanolamine-HCl) [Tsuji 1983]
Purification in Gallus gallus: 60-65°C for 5 min, ammonium sulfate, DEAE-cellulose, Bio-Gel P-300 [Tsuji 1983]

Protein in Vitis vinifera: studied in [Roubelakis 1978]
Substrates and products in Vitis vinifera: carbamoyl phosphate + L-ornithine -> phosphate + L-citrulline [Roubelakis 1978]
Inhibitors (-) in Vitis vinifera: ornithine (above 10 mM) [Roubelakis 1978]
Source tissue in Vitis vinifera: fruit [Roubelakis 1978]; leaf [Roubelakis 1978]; seed (germinating) [Roubelakis 1978]; seedling [Roubelakis 1978]
pH optimum in Vitis vinifera: 8.4-8.8 [Roubelakis 1978]
Temperature optimum in Vitis vinifera: 38-40 °C [Roubelakis 1978]
Thermal stability in Vitis vinifera: 45 °C (rapid inactivation above) [Roubelakis 1978]

Protein in Mycobacterium tuberculosis: argF (P9WIT9) [Sankaranarayanan 2008, Napolitano 2008]
Natural substrates and products in Mycobacterium tuberculosis: carbamoyl phosphate + L-ornithine <=> phosphate + citrulline (catalyzes the sixth step in arginine biosynthesis) [Sankaranarayanan 2008]
Inhibitors (-) in Mycobacterium tuberculosis: L-norvaline (competitive) [Sankaranarayanan 2008]
Subunits in Mycobacterium tuberculosis: hexamer (crystal structure analysis, possibly a crystallization artifact) [Sankaranarayanan 2008]; trimer (3 * 33000, crystal structure analysis) [Sankaranarayanan 2008]
Molecular weight in Mycobacterium tuberculosis: 33000 Da (3 * 33000, crystal structure analysis) [Sankaranarayanan 2008]
Crystal structure in Mycobacterium tuberculosis: hanging drop vapor diffusion method, crystal structures of Mtb OTC in orthorhombic and hexagonal form hexagonal form crystals complexed with carbamoyl phosphate and L-norvaline [Sankaranarayanan 2008]
Cloning in Mycobacterium tuberculosis: expression in Escherichia coli [Napolitano 2008]
Application in Mycobacterium tuberculosis: medicine (ornithine carbamyltransferase is present in urine of patients with pulmonary tuberculosis. Recombinant ornithine carboamyltransferase produced in Escherichia coli is recognized by immunoglobulin G antibodies from patients with active tuberculosis but not by IgG from uninfected healthy subjects. Protein is strongly recognized by peripheral blood mononuclear cells from both healthy tuberculin purified protein derivative-positive individuals and patients with pulmonary tuberculosis) [Napolitano 2008]
Names used in Mycobacterium tuberculosis: Mtb OTC [Sankaranarayanan 2008]

Protein in Saccharolobus solfataricus: studied in [Van de Casteele 1990]
Natural substrates and products in Saccharolobus solfataricus: carbamoyl phosphate + L-ornithine -> phosphate + L-citrulline (Sulfolobus solfataricus lacks ornithine acetyltransferase and thus forms N-acetylglutamate exclusively via the energetically less favourable reaction catalysed by N-acetylglutamate synthase, investing 1 mol of acetyl CoA per mol of N-acetyl intermediate synthesized) [Van de Casteele 1990]
Substrates and products in Saccharolobus solfataricus: carbamoyl phosphate + L-ornithine -> phosphate + L-citrulline [Van de Casteele 1990]
Specific activity in Saccharolobus solfataricus: 0.12 µmol/min/mg (pH 8.0, 55°C, activity in cell culture in growth medium with 0.2% yeast extract) [Van de Casteele 1990]; 0.255 µmol/min/mg (pH 8.0, 55°C, activity in cell culture in minimal growth medium with 20 mM glucose and 5 mM NH4+) [Van de Casteele 1990]
Function in Saccharolobus solfataricus: metabolism (Sulfolobus solfataricus lacks ornithine acetyltransferase and thus forms N-acetylglutamate exclusively via the energetically less favourable reaction catalysed by N-acetylglutamate synthase, investing 1 mol of acetyl CoA per mol of N-acetyl intermediate synthesized) [Van de Casteele 1990]
Expression in Saccharolobus solfataricus: threefold repression of enzyme formation by arginine [Van de Casteele 1990]
pH optimum in Saccharolobus solfataricus: 8 (assay at) [Van de Casteele 1990]
Temperature optimum in Saccharolobus solfataricus: 55 °C (assay at) [Van de Casteele 1990]
Names used in Saccharolobus solfataricus: ornithine carbamoyltransferase [Van de Casteele 1990]

Protein in Mycolicibacterium smegmatis: studied in [Ahmad 1986]
Reaction and mechanism in Mycolicibacterium smegmatis: carbamoyl phosphate + L-ornithine = phosphate + L-citrulline (mechanism) [Ahmad 1986]
Substrates and products in Mycolicibacterium smegmatis: carbamoyl phosphate + L-ornithine -> phosphate + L-citrulline [Ahmad 1986]
Inhibitors (-) in Mycolicibacterium smegmatis: arginine (several arginine analogs have no effect) [Ahmad 1986]; L-norvaline (competitive vs. ornithine) [Ahmad 1986]; ornithine (at high concentrations) [Ahmad 1986]; phosphate [Ahmad 1986]
Molecular weight in Mycolicibacterium smegmatis: 116000 Da [Ahmad 1986]

Protein in Streptococcus suis: serotype 2 [Wang 2020]
Natural substrates and products in Streptococcus suis: carbamoyl phosphate + L-ornithine -> phosphate + L-citrulline [Wang 2020]
Function in Streptococcus suis: physiological function (the enzyme which is involved in bacterial adherence, may efficiently stimulate an immune response conferring protection against Streptococcus suis infections) [Wang 2020]
Subunits in Streptococcus suis: x * 40000, SDS-PAGE [Wang 2020]
Cloning in Streptococcus suis: expressed in Escherichia coli BL21 cells [Wang 2020]
Purification in Streptococcus suis: Ni-NTA column chromatography [Wang 2020]
Names used in Streptococcus suis: ornithine carbamoytransferase [Wang 2020]; OTC [Wang 2020]

Protein in Arundinaria sp.: sugar cane, cytoplasmic and mitochondrial enzyme form [Glenn 1977]
Natural substrates and products in Arundinaria sp.: carbamoyl phosphate + L-ornithine -> phosphate + L-citrulline (cytoplasmic form has predominantly catabolic function, mitochondrial form has anabolic function) [Glenn 1977]
Substrates and products in Arundinaria sp.: carbamoyl phosphate + L-ornithine -> phosphate + L-citrulline [Glenn 1977]
Localisation in Arundinaria sp.: cytoplasm (2 enzyme forms in sugar cane: cytoplasmic and mitochondrial) [Glenn 1977]; mitochondrion (2 enzyme forms in sugar cane: cytoplasmic and mitochondrial) [Glenn 1977]
Molecular weight in Arundinaria sp.: 79000 Da (cytoplasmic form) [Glenn 1977]; 224000 Da (mitochondrial enzyme) [Glenn 1977]

Protein in Desmonostoc muscorum: blue-green alga [Boggess 1975]
Natural substrates and products in Desmonostoc muscorum: carbamoyl phosphate + L-ornithine -> phosphate + L-citrulline (enzyme seems to be involved in a bicarbonate-fixing pathway) [Boggess 1975]
Substrates and products in Desmonostoc muscorum: carbamoyl phosphate + L-ornithine -> phosphate + L-citrulline [Boggess 1975]
Inhibitors (-) in Desmonostoc muscorum: ornithine (at high concentrations) [Boggess 1975]; phosphate [Boggess 1975]
Molecular weight in Desmonostoc muscorum: 75000 Da [Boggess 1975]
pH optimum in Desmonostoc muscorum: 9.5 (citrulline synthesis) [Boggess 1975]

Protein in Neisseria gonorrhoeae: studied in [Powers 1980]
Substrates and products in Neisseria gonorrhoeae: carbamoyl phosphate + L-ornithine -> phosphate + L-citrulline [Powers 1980]
Subunits in Neisseria gonorrhoeae: trimer (3 * 36500, SDS-PAGE) [Powers 1980]
Molecular weight in Neisseria gonorrhoeae: 36500 Da (3 * 36500, SDS-PAGE) [Powers 1980]; 110000 Da (gel filtration) [Powers 1980]
Stability in Neisseria gonorrhoeae: 1 mM carbamoyl phosphate or 20% glycerol stabilize the enzyme in cell-free extracts, a minimal enzyme concentration of 0.2 mg/ml is obligatory for stability [Powers 1980]
Purification in Neisseria gonorrhoeae: DEAE-cellulose, isoelectric focusing [Powers 1980]

Protein in Corynebacterium glutamicum: gene argF [Schneider 2012]
Natural substrates and products in Corynebacterium glutamicum: carbamoyl phosphate + L-ornithine -> L-citrulline + phosphate [Schneider 2012]
Function in Corynebacterium glutamicum: metabolism (ArgF is involved in the biosynthesis of L-arginine, overview) [Schneider 2012]
Variants in Corynebacterium glutamicum: construction of the putrescine-producing strain PUT1 by deletion of argF, the gene for ornithine transcarbamoylase, and argR, encoding the L-arginine repressor, combined with heterologous expression of the Escherichia coli gene for L-ornithine decarboxylase SpeC. The strain requires supplementation of L-arginine and shows growth-decoupled putrescine production. By fine-tuning argF expression through modifications of the promoter, the translational start codon and/or the ribosome binding site, high productivity and titer can be obtained, optimization of putrescine production by mutant strains, overview [Schneider 2012]
Names used in Corynebacterium glutamicum: ArgF [Schneider 2012]; ornithine transcarbamoylase [Schneider 2012]; OTC [Schneider 2012]

Protein in Pyrococcus abyssi: argF (O93656) [Purcarea 1999]
Natural substrates and products in Pyrococcus abyssi: carbamoyl phosphate + L-ornithine -> phosphate + L-citrulline (there is no preferential partitioning of carbamoyl phosphate between the arginine and pyrimidine biosynthetic pathways. Channeling must occur during the dynamic association of coupled enzymes pairs) [Purcarea 1999]
KM in Pyrococcus abyssi: 0.008 mM for Carbamoyl phosphate (pH 8.0, 37°C) [Purcarea 1999]; 0.0285 mM for L-ornithine (pH 8.0, 37°C) [Purcarea 1999]
pH optimum in Pyrococcus abyssi: 8 (assay at) [Purcarea 1999]
Temperature optimum in Pyrococcus abyssi: 37 °C (assay at) [Purcarea 1999]
Names used in Pyrococcus abyssi: otcase [Purcarea 1999]

Protein in Suncus murinus: house musk shrew [Tsuji 1985]
Substrates and products in Suncus murinus: carbamoyl phosphate + L-ornithine -> phosphate + L-citrulline [Tsuji 1985]
Source tissue in Suncus murinus: liver (ureotelic vertebrates) [Tsuji 1985]
Subunits in Suncus murinus: x * 35000, SDS-PAGE [Tsuji 1985]
Molecular weight in Suncus murinus: 35000 Da (x * 35000, SDS-PAGE) [Tsuji 1985]
Purification in Suncus murinus: immunoadsorbent column [Tsuji 1985]

Protein in Chloroidium saccharophilum / Dunaliella tertiolecta: studied in [Laliberte 1990]
Natural substrates and products in Chloroidium saccharophilum / Dunaliella tertiolecta: carbamoyl phosphate + L-ornithine -> phosphate + L-citrulline (anabolic function) [Laliberte 1990]
Substrates and products in Chloroidium saccharophilum / Dunaliella tertiolecta: carbamoyl phosphate + L-ornithine -> phosphate + L-citrulline [Laliberte 1990]
Inhibitors (-) in Chloroidium saccharophilum / Dunaliella tertiolecta: not inhibited by 10 mM 2-oxoglutarate, proline, glutamate, aspartate, acetylglutamate, pyruvate, oxaloacetate, glycine, acetylornithine, ATP, GTP, CTP, L-asparagine, arginine and glutamine [Laliberte 1990]
Localisation in Chloroidium saccharophilum / Dunaliella tertiolecta: mitochondrion (soluble matrix) [Laliberte 1990]
pH optimum in Chloroidium saccharophilum / Dunaliella tertiolecta: 8.5 [Laliberte 1990]

Protein in Amycolatopsis lactamdurans: 3'-hydroxymethylcephem O-carbamoyltransferase [Coque 1995]
Substrates and products in Amycolatopsis lactamdurans: 3'-hydroxymethylcephem + carbamoyl phosphate -> cephamycin C + phosphate [Coque 1995]; carbamoyl phosphate + L-ornithine -> phosphate + L-citrulline [Coque 1995]
Subunits in Amycolatopsis lactamdurans: x * 57148, deduced from nucleotide sequence [Coque 1995]
Molecular weight in Amycolatopsis lactamdurans: 57148 Da (x * 57148, deduced from nucleotide sequence) [Coque 1995]

Protein in Lactiplantibacillus plantarum: high assimilation of citrulline, low ornithine transcarbamylase activity [Spano 2007]
Natural substrates and products in Lactiplantibacillus plantarum: involved in arginine metabolism [Spano 2007]
Names used in Lactiplantibacillus plantarum: ornithine transcarbamylase [Spano 2007]; otcase [Spano 2007]

Protein in Methanocaldococcus jannaschii: studied in [Skrbic 2012]
Function in Methanocaldococcus jannaschii: stochastic simulations of coarse-grained protein models used to investigate the propensity to form knots in early stages of protein folding, comparison of natively-knotted N-acetylornithine carbamoyltransferase, AOTCase, EC 2.1.3.9, and an unknotted ornithine carbamoyltransferase, OTCase, protein and amino acid interactions, mechanism, overview. The different entanglement of the two transcarbamylases follows from the tendency of the C-terminal to point away from (for OTCase) or approach and eventually thread (for AOTCase) other regions of partly-folded protein. The analysis of the OTCase/AOTCase pair clarifies that natively-knotted proteins can spontaneously knot during early folding stages and that non-native sequence-dependent interactions are important for promoting and disfavouring early knotting events. Knotting usually results from the threading of the C-terminal through loops present in the loose protein globule. Simulation of the early folding process of the two transcarbamylases, non-native interactions, kinetics, and modeling, overview [Skrbic 2012]
Names used in Methanocaldococcus jannaschii: ornithine carbamoyltransferase [Skrbic 2012]; otcase [Skrbic 2012]

Protein in Pseudomonas savastanoi pv. phaseolicola 1448A: argK (P68747) (gene argK) [Chen 2015]
Natural substrates and products in Pseudomonas savastanoi pv. phaseolicola 1448A: carbamoyl phosphate + L-Orn-Ala-hArg -> phosphate + L-Cit-Ala-hArg (the enzyme produces Cit-Ala-hArg from tripeptide Orn-Ala-hArg and carbamyl phosphate as substrates) [Chen 2015]; carbamoyl phosphate + L-ornithine -> phosphate + L-citrulline [Chen 2015]
Substrates and products in Pseudomonas savastanoi pv. phaseolicola 1448A: carbamoyl phosphate + L-Orn-Ala-hArg -> phosphate + L-Cit-Ala-hArg [Chen 2015]

Protein in Streptococcus sp.: D10 [Bishop 1967]
Substrates and products in Streptococcus sp.: carbamoyl phosphate + L-ornithine -> phosphate + L-citrulline (enzyme catalyzes the synthesis of delta-acetyl ornithine at 0.3-0.5% the rate of citrulline synthesis at pH 8.5 when acetyl phosphate replaces carbamoyl phosphate) [Bishop 1967]
Specific activity in Streptococcus sp.: 1000 µmol/min/mg [Bishop 1967]

Protein in Dipturus trachyderma / shark: studied in [Tsuji 1985]
Substrates and products in Dipturus trachyderma / shark: carbamoyl phosphate + L-ornithine -> phosphate + L-citrulline [Tsuji 1985]
Source tissue in Dipturus trachyderma / shark: liver (ureotelic vertebrates) [Tsuji 1985]

Protein in Oryctolagus cuniculus: studied in [Tsuji 1985, Lee 1998]
Substrates and products in Oryctolagus cuniculus: carbamoyl phosphate + L-ornithine -> phosphate + L-citrulline [Tsuji 1985, Lee 1998]
Source tissue in Oryctolagus cuniculus: liver (ureotelic vertebrates) [Tsuji 1985]

Protein in Geotrichum candidum: studied in [Barash 1972]
Substrates and products in Geotrichum candidum: carbamoyl phosphate + L-ornithine -> phosphate + L-citrulline [Barash 1972]
Source tissue in Geotrichum candidum: spore (of conidia) [Barash 1972]

Protein in Brassica juncea / Canavalia brasiliensis / Canavalia gladiata / Canavalia rosea / Glycine max / Lablab purpureus / Macropsychanthus megacarpus / Perilla frutescens / Solanum lycopersicum / Solanum melongena / Wisteria floribunda: studied in [Lee 1998]
Substrates and products in Brassica juncea / Canavalia brasiliensis / Canavalia gladiata / Canavalia rosea / Glycine max / Lablab purpureus / Macropsychanthus megacarpus / Perilla frutescens / Solanum lycopersicum / Solanum melongena / Wisteria floribunda: carbamoyl phosphate + L-ornithine -> phosphate + L-citrulline [Lee 1998]
Source tissue in Brassica juncea / Canavalia brasiliensis / Canavalia gladiata / Canavalia rosea / Glycine max / Lablab purpureus / Macropsychanthus megacarpus / Perilla frutescens / Solanum lycopersicum / Solanum melongena / Wisteria floribunda: leaf [Lee 1998]

Protein in Streptomyces clavuligerus: 3'-hydroxymethylcephem O-carbamoyltransferase [Coque 1995]
Substrates and products in Streptomyces clavuligerus: 3'-hydroxymethylcephem + carbamoyl phosphate -> cephamycin C + phosphate [Coque 1995]; carbamoyl phosphate + L-ornithine -> phosphate + L-citrulline [Coque 1995]

Protein in Opsanus beta: studied in [Laberge 2009]
Activators (+) in Opsanus beta: elevation in enzyme activity with increased duration of crowding is observed for all four ornithine-urea cycle enzymes examined, i.e. carbamoyl phosphate synthetase, ornithine carbamoyl transferase, argininosuccinate synthetase, argininosuccinate lyase, and arginase. By contrast, mRNA expression is variable for the ornithine-urea cycle enzymes. Results suggest that the activities of ornithine-urea cycle enzymes are better predictors for urea production than ornithine-urea cycle enzyme mRNA expression levels [Laberge 2009]
Expression in Opsanus beta: elevation in enzyme activity with increased duration of crowding is observed for all four ornithine-urea cycle enzymes examined, i.e. liver glutamine synthetase, carbamoyl phosphate synthetase III, ornithine carbamoyl transferase and arginase. By contrast, mRNA expression is variable for the ornithine-urea cycle enzymes. Results suggest that the activities of ornithine-urea cycle enzymes are better predictors for urea production than ornithine-urea cycle enzyme mRNA expression levels [Laberge 2009]

Protein in Campylobacter jejuni NCTC 11168: argF (Q9PNU6) (subsp. jejuni, gene argF) [Shabalin 2012]
Natural substrates and products in Campylobacter jejuni NCTC 11168: carbamoyl phosphate + L-ornithine -> L-citrulline + phosphate [Shabalin 2012]
Substrates and products in Campylobacter jejuni NCTC 11168: carbamoyl phosphate + L-ornithine -> L-citrulline + phosphate (the mechanism of the aOTC-catalyzed reaction involves nucleophilic attack of the electron pair of the epsilon-amino group of L-ornithine on the carbonyl group of carbamoyl phosphate) [Shabalin 2012]

Protein in Listeria monocytogenes 10403S: gene lmo0036 [Chen 2011]
Natural substrates and products in Listeria monocytogenes 10403S: carbamoyl phosphate + L-ornithine <=> L-citrulline + phosphate [Chen 2011]; Lmo0036 is an ornithine carbamoyltransferase and also a putrescine carbamoyltransferase, EC 2.1.3.6, catalysing reversible ornithine and putrescine carbamoyltransfer reactions [Chen 2011]

Protein in Saccharolobus solfataricus P1: studied in [Van de Casteele 1990]
Natural substrates and products in Saccharolobus solfataricus P1: carbamoyl phosphate + L-ornithine -> phosphate + L-citrulline (Sulfolobus solfataricus lacks ornithine acetyltransferase and thus forms N-acetylglutamate exclusively via the energetically less favourable reaction catalysed by N-acetylglutamate synthase, investing 1 mol of acetyl CoA per mol of N-acetyl intermediate synthesized) [Van de Casteele 1990]
Substrates and products in Saccharolobus solfataricus P1: carbamoyl phosphate + L-ornithine -> phosphate + L-citrulline [Van de Casteele 1990]

Protein in Thermus thermophilus HB8 / ATCC 27634 / DSM 579: argF (Q5SJ15) (gene argF) [Sundaresan 2015]
Natural substrates and products in Thermus thermophilus HB8 / ATCC 27634 / DSM 579: carbamoyl phosphate + L-ornithine -> phosphate + L-citrulline [Sundaresan 2015]
Substrates and products in Thermus thermophilus HB8 / ATCC 27634 / DSM 579: both substrates are unable to bind in a proper orientation in the active site pocket and this can be due to the differently oriented side chains. This suggests that the active site geometry should also undergo fine tuning besides the large structural changes as the enzyme switches from completely open to a substrate bound closed state [Sundaresan 2015]

Protein in Streptococcus sp. D10: D10 [Bishop 1967]
Substrates and products in Streptococcus sp. D10: carbamoyl phosphate + L-ornithine -> phosphate + L-citrulline (enzyme catalyzes the synthesis of delta-acetyl ornithine at 0.3-0.5% the rate of citrulline synthesis at pH 8.5 when acetyl phosphate replaces carbamoyl phosphate) [Bishop 1967]

Protein in Bacillus subtilis 168: studied in [Neway 1983]
Substrates and products in Bacillus subtilis 168: carbamoyl phosphate + L-ornithine -> phosphate + L-citrulline [Neway 1983]

Protein in Mus musculus: studied in [Lee 1998]
Substrates and products in Mus musculus: carbamoyl phosphate + L-ornithine -> phosphate + L-citrulline [Lee 1998]

Protein in Pseudomonas aeruginosa PAO: studied in [Itoh 1988]
Substrates and products in Pseudomonas aeruginosa PAO: carbamoyl phosphate + L-ornithine -> phosphate + citrulline [Itoh 1988]

Protein in Pseudomonas aeruginosa PAO532: studied in [Baur 1990]
Substrates and products in Pseudomonas aeruginosa PAO532: carbamoyl phosphate + L-ornithine -> phosphate + citrulline [Baur 1990]

Protein in Lactiplantibacillus plantarum Lp60: high assimilation of citrulline, low ornithine transcarbamylase activity [Spano 2007]
Natural substrates and products in Lactiplantibacillus plantarum Lp60: involved in arginine metabolism [Spano 2007]

Protein in Lentilactobacillus hilgardii CETC 4786 / ATCC 8290: studied in [de Las Rivas 2007]
Natural substrates and products in Lentilactobacillus hilgardii CETC 4786 / ATCC 8290: key protein involved in the degradation of arginine during malolactic fermentation [de Las Rivas 2007]

Protein in Mycobacterium tuberculosis H37Rv: argF (P9WIT9) [Sankaranarayanan 2008, Napolitano 2008]
Natural substrates and products in Mycobacterium tuberculosis H37Rv: carbamoyl phosphate + L-ornithine <=> phosphate + citrulline (catalyzes the sixth step in arginine biosynthesis) [Sankaranarayanan 2008]

Protein in Mesorhizobium loti: argF (Q98BB6) [Mishima 2008]
Function in Mesorhizobium loti: physiological function (insertion mutant shows arginine auxotrophy and formes infection threads for symbiosis with Lotus japonicus, but the nodules formed have few infected cells filled with bacteroids) [Mishima 2008]

Protein in Streptococcus suis ZY05719: serotype 2 [Wang 2020]
Natural substrates and products in Streptococcus suis ZY05719: carbamoyl phosphate + L-ornithine -> phosphate + L-citrulline [Wang 2020]

Protein in Rattus norvegicus Wistar: studied in [Qiao 2013]

Protein in Rattus norvegicus Sprague-Dawley: studied in [Furihata 2016]

Protein in no activity in Corynebacterium glutamicum 1006: studied in [Hao 2016]

References:
[Bishop 1967] Bishop, S.H.; Grisolia, S. Crystalline ornithine transcarbamylase (1967), Biochim. Biophys. Acta, 139, 344-348.
[Ahmad 1986] Ahmad, S.; Bhatnagar, R.K.; Venkitasubramanian, T.A. Ornithine transcarbamylase from Mycobacterium smegmatis ATCC 14468: purification, properties, and reaction mechanism (1986), Biochem. Cell Biol., 64, 1349-1355.
[Tsuji 1985] Tsuji, S.; Kanazawa, S.; Fukushina, T.; Oda, S. Some characteristics of hepatic ornithine transcarbamylase from the house musk shrew, Suncus murinus (1985), Nippon Chikusan Gakkai Ho, 56, 962-970.
[Glenn 1977] Glenn, E.; Maretzki, A. Properties and subcellular distribution of two partially purified ornithine transcarbamoylases in cell suspensions of sugarcane (1977), Plant Physiol., 60, 122-126.
[Boggess 1975] Boggess, S.F.; Naylor, A.W. Partial purification and properties of ornithine transcarbamoylase from Nostoc muscorum (1975), Plant Physiol., 56, 640-644.
[Barash 1972] Barash, I.; Mor, H. Control and properties of onithine transcarbamylase in germinated spores of Geotrichum candidum (1972), Plant Cell Physiol., 13, 119-130.
[Laliberte 1990] Laliberte, G.; Hellebust, J.A. Partial characterization of ornithine carbamoyltransferase in three microalgae (1990), Plant Physiol., 93, 62-66.
[Roubelakis 1978] Roubelakis, K.A.; Kliewer, W.M. Enzymes of Krebs-Henseleit cycle in Vitis vinifera L. (1978), Plant Physiol., 62, 337-339.
[Powers 1980] Powers, C.N.; Pierson, D.L. Stabilization and purification of ornithine transcarbamylase from Neisseria gonorrhoeae (1980), J. Bacteriol., 141, 544-549.
[Bates 1985] Bates, M.; Weiss, R.L.; Clarke, S. Ornithine transcarbamylase from Neurospora crassa: purification and properties (1985), Arch. Biochem. Biophys., 239, 172-183.
[Tsuji 1983] Tsuji, S. Chicken ornithine transcarbamylase: purification and some properties (1983), J. Biochem., 94, 1307-1315.
[Neway 1983] Neway, J.O.; Switzer, R.L. Purification, characterization, and physiological function of Bacillus subtilis ornithine transcarbamylase (1983), J. Bacteriol., 155, 512-521.
[Lee 1998] Lee, Y.; Jun, B.O.; Kim, S.G.; Kwon, Y.M. Purification of ornithine carbamyltransferase from kidney bean (Phaseolus vulgaris) leaves and comparison of the properties of the enzyme from canavanine-containing and -deficient plants (1998), Planta, 205, 375-379.
[Coque 1995] Coque, J.J.R.; Perez-Llarena, F.J.; Enguita, F.J.; Fuente, J.L.; Martin, J.F.; Liras, P. Characterization of the cmcH genes of Nocardia lactamdurans and Streptomyces clavuligerus encoding a functional 3'-hydroxymethylcephem O-carbamoyltransferase for cephamycin biosynthesis (1995), Gene, 162, 21-27.
[Itoh 1988] Itoh, Y.; Soldati, L.; Stalon, V.; Falmagne, P.; Terawaki, Y.; Leisinger, T.; Haas, D. Anabolic ornithine carbamoyltransferase of Pseudomonas aeruginosa: nucleotide sequence and transcriptional control of the argF structural gene (1988), J. Bacteriol., 170, 2725-2734.
[Baur 1990] Baur, H.; Tricot, C.; Stalon, V.; Haas, D. Converting catabolic ornithine carbamoyltransferase to an anabolic enzyme (1990), J. Biol. Chem., 265, 14728-14731.
[Spano 2007] Spano, G.; Massa, S.; Arena, M.E.; Manca de Nadra, M.C. Arginine metabolism in wine Lactobacillus plantarum: in vitro activities of the enzymes arginine deiminase (ADI) and ornithine transcarbamilase (OTCase). (2007), Ann. Microbiol., 57, 67-70.
[de Las Rivas 2007] de Las Rivas, B.; Rodriguez, H.; Angulo, I.; Munoz, R.; Mancheno, J.M. Overexpression, purification, crystallization and preliminary structural studies of catabolic ornithine transcarbamylase from Lactobacillus hilgardii (2007), Acta Crystallogr. Sect. F, 63, 563-567.
[Sankaranarayanan 2008] Sankaranarayanan, R.; Cherney, M.M.; Cherney, L.T.; Garen, C.R.; Moradian, F.; James, M.N. The crystal structures of ornithine carbamoyltransferase from Mycobacterium tuberculosis and its ternary complex with carbamoyl phosphate and L-norvaline reveal the enzymes catalytic mechanism (2008), J. Mol. Biol., 375, 1052-1063.
[Napolitano 2008] Napolitano, D.R.; Pollock, N.; Kashino, S.S.; Rodrigues, V.; Campos-Neto, A. Identification of Mycobacterium tuberculosis ornithine carboamyltransferase in urine as a possible molecular marker of active pulmonary tuberculosis (2008), Clin. Vaccine Immunol., 15, 638-643.
[Laberge 2009] Laberge, T.; Walsh, P.J.; McDonald, M.D. Effects of crowding on ornithine-urea cycle enzyme mRNA expression and activity in gulf toadfish (Opsanus beta) (2009), J. Exp. Biol., 212, 2394-2402.
[Mishima 2008] Mishima, E.; Hosokawa, A.; Imaizumi-Anraku, H.; Saito, K.; Kawaguchi, M.; Saeki, K. Requirement for Mesorhizobium loti ornithine transcarbamoylase for successful symbiosis with Lotus japonicus as revealed by an unexpected long-range genome deletion (2008), Plant Cell Physiol., 49, 301-313.
[Shabalin 2012] Shabalin, I.G.; Porebski, P.J.; Cooper, D.R.; Grabowski, M.; Onopriyenko, O.; Grimshaw, S.; Savchenko, A.; Chruszcz, M.; Minor, W. Structure of anabolic ornithine carbamoyltransferase from Campylobacter jejuni at 2.7 A resolution (2012), Acta Crystallogr. Sect. F, 68, 1018-1024.
[Schneider 2012] Schneider, J.; Eberhardt, D.; Wendisch, V.F. Improving putrescine production by Corynebacterium glutamicum by fine-tuning ornithine transcarbamoylase activity using a plasmid addiction system (2012), Appl. Microbiol. Biotechnol., 95, 169-178.
[Chen 2011] Chen, J.; Cheng, C.; Xia, Y.; Zhao, H.; Fang, C.; Shan, Y.; Wu, B.; Fang, W. Lmo0036, an ornithine and putrescine carbamoyltransferase in Listeria monocytogenes, participates in arginine deiminase and agmatine deiminase pathways and mediates acid tolerance (2011), Microbiology, 157, 3150-3161.
[Skrbic 2012] Skrbic, T.; Micheletti, C.; Faccioli, P. The role of non-native interactions in the folding of knotted proteins (2012), PLoS Comput. Biol., 8, e1002504.
[Purcarea 1999] Purcarea, C.; Evans, D.R.; Herve, G. Channeling of carbamoyl phosphate to the pyrimidine and arginine biosynthetic pathways in the deep sea hyperthermophilic archaeon Pyrococcus abyssi (1999), J. Biol. Chem., 274, 6122-6129.
[Van de Casteele 1990] Van de Casteele, M.; Demarez, M.; Legrain, C.; Glansdorff, N.; Pierard, A. Pathways of arginine biosynthesis in extreme thermophilic archaeo- and eubacteria (1990), J. Gen. Microbiol., 136, 1177-1183.
[Sundaresan 2015] Sundaresan, R.; Ebihara, A.; Kuramitsu, S.; Yokoyama, S.; Kumarevel, T.; Ponnuraj, K. Crystal structure analysis of ornithine transcarbamylase from Thermus thermophilus - HB8 provides insights on the plasticity of the active site (2015), Biochem. Biophys. Res. Commun., 465, 174-179.
[Qiao 2013] Qiao, J.; Zhou, L.; Jin, R.; Yao, G. Effect of carbon tetrachloride on total bile acid, alpha-glutathione-S-transferase, purinenucleoside phosphorylase and ornithine carbamyl transferase in serum of rats during early liver injury (2013), Chin. J. Pharmacol. Toxicol., 27, 650-656.
[Furihata 2016] Furihata, T.; Aizawa, T.; Koibuchi, A.; Zhu, M.; Yamasaki, Y.; Shibuya, M.; Chiba, K. Characterization of release profile of ornithine carbamoyltransferase from primary rat hepatocytes treated with hepatotoxic drugs: implications for its unique potential as a drug-induced liver injury biomarker (2016), Drug Metab. Pharmacokinet., 31, 102-105.
[Chen 2015] Chen, L.; Li, P.; Deng, Z.; Zhao, C. Ornithine transcarbamylase ArgK plays a dual role for the self-defense of phaseolotoxin producing pseudomonas syringae pv. Phaseolicola (2015), Sci. Rep., 5, 12892-12901.
[Hao 2016] Hao, N.; Mu, J.; Hu, N.; Xu, S.; Shen, P.; Yan, M.; Li, Y.; Xu, L. Implication of ornithine acetyltransferase activity on L-ornithine production in Corynebacterium glutamicum (2016), Biotechnol. Appl. Biochem., 63, 15-21 .
[Wang 2020] Wang, Y.; Yi, L.; Sun, L.; Liu, Y.; Wen, W.; Li, X.; Mei, J.; Ding, K.; Wu, T.; Grenier, D. Identification and characterization of a Streptococcus suis immunogenic ornithine carbamoytransferase involved in bacterial adherence (2020), J. Microbiol. Immunol. Infect., 53, 234-239 .